# 2-Nitropropane Dioxygenase 2-Nitropropane Dioxygenase (changed from hypothetical protein) (PA1024)

Organism: Pseudomonas aeruginosa PAO1
Location: Cytoplasmic
General function: oxidation-reduction process, oxidation-reduction process
Specific function: nitronate monooxygenase activity, catalytic activity, oxidoreductase activity

## Reactions
ethylnitronate + Oxygen => Acetaldehyde + Nitrite + Unspecified-Degradation-Products

## Gene Ontology
Function: nitronate monooxygenase activity; catalytic activity; oxidoreductase activity
Process: oxidation-reduction process; oxidation-reduction process